Reaction: all-trans-zeaxanthin + 2 H(+) + 2 O2 + 2 NADPH = 2 NADP(+) + all-trans-violaxanthin + 2 H2O
Mass and charge balanced.
Compounds:
- all-trans-zeaxanthin (MNXM1364630; chebi:27547), C40H56O2, charge 0, SMILES CC1=C(/C=C/C(C)=C/C=C/C(C)=C/C=C/C=C(C)/C=C/C=C(C)/C=C/C2=C(C)C[C@@H](O)CC2(C)C)C(C)(C)C[C@H](O)C1
- H(+) (MNXM1; mnx:PROTON), H, charge 1, SMILES [H+]
- O2 (MNXM735438; chebi:15379), O2, charge 0, SMILES O=O
- NADPH (MNXM738702; chebi:57783), C21H26N7O17P3, charge -4, SMILES NC(=O)C1=CN([C@@H]2O[C@H](COP(=O)([O-])OP(=O)([O-])OC[C@H]3O[C@@H](N4C=NC5=C4N=CN=C5N)[C@H](OP(=O)([O-])[O-])[C@@H]3O)[C@@H](O)[C@H]2O)C=CC1
- NADP(+) (MNXM5; chebi:58349), C21H25N7O17P3, charge -3, SMILES NC(=O)C1=CC=C[N+]([C@@H]2O[C@H](COP(=O)([O-])OP(=O)([O-])OC[C@H]3O[C@@H](N4C=NC5=C4N=CN=C5N)[C@H](OP(=O)([O-])[O-])[C@@H]3O)[C@@H](O)[C@H]2O)=C1
- all-trans-violaxanthin (MNXM738452; chebi:35288), C40H56O4, charge 0, SMILES CC(/C=C/C=C(C)/C=C/[C@@]12O[C@]1(C)C[C@@H](O)CC2(C)C)=C\C=C\C=C(C)\C=C\C=C(C)\C=C\[C@@]12O[C@]1(C)C[C@@H](O)CC2(C)C
- H2O (WATER; mnx:WATER), H2O, charge 0, SMILES [H]O[H]

The same reaction in each source database:
- ModelSEED: 2 NADPH + 2 O2 + 2 H+ + Zeaxanthin = 2 H2O + 2 NADP + Violaxanthin

Names: zeaxanthin epoxidase; RXN-13193.c.metaexp.NADP_NADPH
EC numbers: 1.14.13.90 (Transferred entry: 1.14.15.21)
Source identifiers: ModelSEED rxn37186
MetaNetX MNXR182233
